Pathway: tRNA-queuosine biosynthesis
Organism: Janthinobacterium sp. (strain Marseille) (Minibacterium massiliensis)

Class: tRNA modification

Member: S-adenosylmethionine:tRNA ribosyltransferase-isomerase, gene queA (mma_0350), UniProt A6SUU3, EC 2.4.99.17
  7-aminomethyl-7-carbaguanosine(34) in tRNA + S-adenosyl-L-methionine = epoxyqueuosine(34) in tRNA + adenine + L-methionine + 2 H(+) [RHEA:32155]
  Location: Cytoplasm
  Evidence for the pathway: by sequence model
Member: Queuine tRNA-ribosyltransferase, gene tgt (mma_0351), UniProt A6SUU4, EC 2.4.2.29
  7-aminomethyl-7-carbaguanine + guanosine(34) in tRNA = 7-aminomethyl-7-carbaguanosine(34) in tRNA + guanine [RHEA:24104]
  Cofactors: Zn(2+)
  Evidence for the pathway: by sequence model
